a ganglioside GT1a (d18:1(4E)) + CMP-N-acetyl-beta-neuraminate = a ganglioside GQ1b (d18:1(4E)) + CMP + H(+)
Rhea reaction RHEA:79799

Left side:
- a ganglioside GT1a (d18:1(4E)) [α-Neu5Ac-(2→8)-α-Neu5Ac-(2→3)-β-Gal-(1→3)-β-GalNAc-(1→4)-[α-Neu5Ac-(2→3)]-β-Gal-(1→4)-β-Glc-(1↔1')-Cer(3−)]: CHEBI:78447; formula C78H127N5O47R, charge -3; SMILES *C(=O)N[C@@H](CO[C@@H]1O[C@H](CO)[C@@H](O[C@@H]2O[C@H](CO)[C@H](O[C@@H]3O[C@H](CO)[C@H](O)[C@H](O[C@@H]4O[C@H](CO)[C@H](O)[C@H](O[C@]5(C(=O)[O-])C[C@H](O)[C@@H](NC(C)=O)[C@H]([C@H](O)[C@@H](CO)O[C@]6(C(=O)[O-])C[C@H](O)[C@@H](NC(C)=O)[C@H]([C@H](O)[C@H](O)CO)O6)O5)[C@H]4O)[C@H]3NC(C)=O)[C@H](O[C@]3(C(=O)[O-])C[C@H](O)[C@@H](NC(C)=O)[C@H]([C@H](O)[C@H](O)CO)O3)[C@H]2O)[C@H](O)[C@H]1O)[C@H](O)/C=C/CCCCCCCCCCCCC
- CMP-N-acetyl-beta-neuraminate [CMP-N-acetyl-β-neuraminate(2−)]: CHEBI:57812; formula C20H29N4O16P, charge -2; SMILES CC(=O)N[C@H]1[C@H]([C@H](O)[C@H](O)CO)O[C@](OP(=O)([O-])OC[C@H]2O[C@@H](n3ccc(N)nc3=O)[C@H](O)[C@@H]2O)(C(=O)[O-])C[C@@H]1O
Right side:
- a ganglioside GQ1b (d18:1(4E)) [α-Neu5Ac-(2→8)-α-Neu5Ac-(2→3)-β-Gal-(1→3)-β-GalNAc-(1→4)-[α-Neu5Ac-(2→8)-α-Neu5Ac-(2→3)]-β-Gal-(1→4)-β-Glc-(1↔1')-Cer(d18:1)(4−)]: CHEBI:78455; formula C89H143N6O55R, charge -4; SMILES *C(=O)N[C@@H](CO[C@@H]1O[C@H](CO)[C@@H](O[C@@H]2O[C@H](CO)[C@H](O[C@@H]3O[C@H](CO)[C@H](O)[C@H](O[C@@H]4O[C@H](CO)[C@H](O)[C@H](O[C@]5(C(=O)[O-])C[C@H](O)[C@@H](NC(C)=O)[C@H]([C@H](O)[C@@H](CO)O[C@]6(C(=O)[O-])C[C@H](O)[C@@H](NC(C)=O)[C@H]([C@H](O)[C@H](O)CO)O6)O5)[C@H]4O)[C@H]3NC(C)=O)[C@H](O[C@]3(C(=O)[O-])C[C@H](O)[C@@H](NC(C)=O)[C@H]([C@H](O)[C@@H](CO)O[C@]4(C(=O)[O-])C[C@H](O)[C@@H](NC(C)=O)[C@H]([C@H](O)[C@H](O)CO)O4)O3)[C@H]2O)[C@H](O)[C@H]1O)[C@H](O)/C=C/CCCCCCCCCCCCC
- CMP [cytidine 5'-monophosphate(2−)]: CHEBI:60377; formula C9H12N3O8P, charge -2; SMILES Nc1ccn([C@@H]2O[C@H](COP(=O)([O-])[O-])[C@@H](O)[C@H]2O)c(=O)n1
- H(+) [hydron]: CHEBI:15378; formula H, charge 1; SMILES [H+]
Reaction SMILES (left to right): *C(=O)N[C@@H](CO[C@@H]1O[C@H](CO)[C@@H](O[C@@H]2O[C@H](CO)[C@H](O[C@@H]3O[C@H](CO)[C@H](O)[C@H](O[C@@H]4O[C@H](CO)[C@H](O)[C@H](O[C@]5(C(=O)[O-])C[C@H](O)[C@@H](NC(C)=O)[C@]([H])([C@H](O)[C@@H](CO)O[C@]6(C(=O)[O-])C[C@H](O)[C@@H](NC(C)=O)[C@]([H])([C@H](O)[C@H](O)CO)O6)O5)[C@H]4O)[C@H]3NC(C)=O)[C@H](O[C@]3(C(=O)[O-])C[C@H](O)[C@@H](NC(C)=O)[C@]([H])([C@H](O)[C@H](O)CO)O3)[C@H]2O)[C@H](O)[C@H]1O)[C@H](O)/C=C/CCCCCCCCCCCCC.[H][C@@]1([C@H](O)[C@H](O)CO)O[C@](OP(=O)([O-])OC[C@H]2O[C@@H](N3C=CC(N)=NC3=O)[C@H](O)[C@@H]2O)(C(=O)[O-])C[C@H](O)[C@H]1NC(C)=O>>*C(=O)N[C@@H](CO[C@@H]1O[C@H](CO)[C@@H](O[C@@H]2O[C@H](CO)[C@H](O[C@@H]3O[C@H](CO)[C@H](O)[C@H](O[C@@H]4O[C@H](CO)[C@H](O)[C@H](O[C@]5(C(=O)[O-])C[C@H](O)[C@@H](NC(C)=O)[C@]([H])([C@H](O)[C@@H](CO)O[C@]6(C(=O)[O-])C[C@H](O)[C@@H](NC(C)=O)[C@]([H])([C@H](O)[C@H](O)CO)O6)O5)[C@H]4O)[C@H]3NC(C)=O)[C@H](O[C@]3(C(=O)[O-])C[C@H](O)[C@@H](NC(C)=O)[C@]([H])([C@H](O)[C@@H](CO)O[C@]4(C(=O)[O-])C[C@H](O)[C@@H](NC(C)=O)[C@]([H])([C@H](O)[C@H](O)CO)O4)O3)[C@H]2O)[C@H](O)[C@H]1O)[C@H](O)/C=C/CCCCCCCCCCCCC.NC1=NC(=O)N([C@@H]2O[C@H](COP(=O)([O-])[O-])[C@@H](O)[C@H]2O)C=C1.[H+]
Status: preliminary, chemically balanced.
Specific form of: a ganglioside GT1a + CMP-N-acetyl-beta-neuraminate = a ganglioside GQ1b + CMP + H(+) (RHEA:79795)
